MNXR142286: reaction in the MetaNetX namespace

Reaction: 2,4',6,6'-Tetranitro-2',4-azoxytoluene = 4-hydroxylamino-2,6-dinitrotoluene
Not balanced or not checked.

The same reaction in each source database:
- ModelSEED rxn07829: 4-Hydroxylamino-2,6-dinitrotoluene = 2,4',6,6'-Tetranitro-2',4-azoxytoluene
